Ortholog: acid-sensing ion channel 2
KEGG ortholog K04828
Symbol: ASIC2, ACCN1, BNAC1

[Pathways]
  Taste transduction (map04742)
  Inflammatory mediator regulation of TRP channels (map04750)

[Functional classification]
  KEGG Orthology (KO) > Brite Hierarchies > Protein families: signaling and cellular processes > Ion channels
  Ion channels > Ligand-gated channels > Acid-sensing ion channel (ASIC)

[Genes in model organisms]
  Homo sapiens (human): ASIC2
  Mus musculus (house mouse): Asic2
  Rattus norvegicus (rat): Asic2
  Danio rerio (zebrafish): asic2

[Cross-references]
  GO: 0044736
  TC: 1.A.6.1.2 1.A.6.1.8 1.A.6.1.9

[References]
  Waldmann R et al. The mammalian degenerin MDEG, an amiloride-sensitive cation channel activated by mutations causing neurodegeneration in Caenorhabditis elegans. J Biol Chem 271:10433-6 (1996) PMID:8631835
